A mathematical model

Compartments: cell (size 1)

Species
- R1: initial 1.6e-07; fixed
- Rstar1: initial 0; fixed
- Goff1: initial 1.6e-07; fixed
- Gon1: initial 0; fixed
- Effector1: initial 1.6e-07; fixed
- Gon1Effector1: initial 0; fixed
- z11: initial 0; fixed
- z21: initial 0; fixed
- preafactor: initial 4.66191e-08; fixed
- afactor: initial 0; fixed
- R2: initial 1.6e-07; fixed
- Rstar2: initial 0; fixed
- Goff2: initial 1.6e-07; fixed
- Gon2: initial 0; fixed
- Effector2: initial 1.6e-07; fixed
- Gon2Effector2: initial 0; fixed
- z12: initial 0; fixed
- z22: initial 0; fixed
- preGFP: initial 2.25233e-08; fixed
- z32: initial 4.39606e-09; fixed
- L: initial 0; fixed
- Bar1: initial 1.68384e-10; fixed
- inactiveBar1: initial 0; fixed
- GFP: initial 4.39606e-09; fixed

Rules and equations
- GFP = z32
- d(R1)/dt = Rstar1 * k71 - L * R1 * k11
- d(Rstar1)/dt = L * R1 * k11 - Rstar1 * k71 - Rstar1 * k41
- d(Goff1)/dt = Gon1 * k31 - Rstar1 * Goff1 * k21
- d(Gon1)/dt = Rstar1 * Goff1 * k21 + Gon1Effector1 * k61 - Gon1 * k31 - Gon1 * Effector1 * k51
- d(Effector1)/dt = Gon1Effector1 * k61 - Gon1 * Effector1 * k51
- d(Gon1Effector1)/dt = Gon1 * Effector1 * k51 - Gon1Effector1 * k61
- d(z11)/dt = Gon1Effector1 * a1 - z11 * b1
- d(z21)/dt = z11 * a11 - z21 * b11
- d(preafactor)/dt = afactor * b21 - preafactor * z21 * a21
- d(afactor)/dt = preafactor * z21 * a21 - afactor * b21 - afactor * R2 * k12 + Rstar2 * k72 - Bar1 * afactor * k8 + inactiveBar1 * k9
- d(R2)/dt = Rstar2 * k72 - afactor * R2 * k12
- d(Rstar2)/dt = afactor * R2 * k12 - Rstar2 * k72 - Rstar2 * k42
- d(Goff2)/dt = Gon2 * k32 - Rstar2 * Goff2 * k22
- d(Gon2)/dt = Rstar2 * Goff2 * k22 + Gon2Effector2 * k62 - Gon2 * k32 - Gon2 * Effector2 * k52
- d(Effector2)/dt = Gon2Effector2 * k62 - Gon2 * Effector2 * k52
- d(Gon2Effector2)/dt = Gon2 * Effector2 * k52 - Gon2Effector2 * k62
- d(z12)/dt = Gon2Effector2 * a2 - z12 * b2
- d(z22)/dt = z12 * a12 - z22 * b12
- d(preGFP)/dt = z32 * b22 - preGFP * z22 * a22
- d(z32)/dt = preGFP * z22 * a22 - z32 * b22
- d(L)/dt = Rstar1 * k71 - L * k11 * R1
- d(Bar1)/dt = -Bar1 * afactor * k8 + inactiveBar1 * k9 + inactiveBar1 * k10
- d(inactiveBar1)/dt = Bar1 * afactor * k8 - inactiveBar1 * k9 - inactiveBar1 * k10

Parameters
k11 = 2.75132e+08; k21 = 2726.24; k31 = 0.004; k41 = 1.0604e-07; k51 = 1.04444e+06; k61 = 0.0942417; k71 = 86.9786; a1 = 17.75; a11 = 42.41; a21 = 2.79654e+06; b1 = 1859.57; b11 = 0.93
b21 = 6.32137e-07; k12 = 140003; k22 = 12101.8; k32 = 0.004; k42 = 3.08064e-08; k52 = 1.04444e+06; k62 = 0.0942417; k72 = 2.1428e-07; a2 = 17.75; a12 = 42.41; a22 = 6.62611e+09; b2 = 1859.57
b12 = 0.93; b22 = 4.89851e-08; k8 = 4.193e+09; k9 = 4.35783e-06; k10 = 33825.9

This is Shaw2019 - Digital biosensor model from Yeast (BioModels MODEL1901300002).



SBML model exported from PottersWheel on 2018-06-29 21:50:11.